Tuba3a (MGI:MGI:1095406)
GO-CAM causal activity model. Organism: Mus musculus.

Annotated activities:
- Tuba3a acts causally upstream of or within male germ-line stem cell population maintenance [mutant phenotype: PMID 34326397]
- Tuba3a has no recorded molecular function [no data found: GO_REF:0000015]
Other statements:
- Tuba3a (located in ciliary basal body (part of duodenum)) [direct assay: PMID 18239929]
- Tuba3a (located in ciliary basal body (part of fibroblast)) [direct assay: PMID 18239929]
- Tuba3a (located in cilium) [direct assay: PMID 18239929]
- Tuba3a (located in microtubule) [direct assay: PMID 18239929]